phenylpropanoids methylation (ice plant) (MetaCyc pathway; reactions matched in BKMS-react)

1. S-adenosyl-L-methionine + caffeoyl-CoA = S-adenosyl-L-homocysteine + feruloyl-CoA
   enzyme: caffeoyl-CoA O-methyltransferase (EC 2.1.1.104) [Arabidopsis thaliana At1g67980, At4g26220, CCOAOMT1]; tricin synthase (EC 2.1.1.175)
   note: natural substrates
   ids: KEGG R01942; MetaCyc CAFFEOYL-COA-O-METHYLTRANSFERASE-RXN; SABIO-RK 1995; BRENDA BR43863
2. S-adenosyl-L-methionine + 3,4-dihydroxy-trans-cinnamate = S-adenosyl-L-homocysteine + 3-methoxy-4-hydroxy-trans-cinnamate
   enzyme: caffeate O-methyltransferase (EC 2.1.1.68) [Arabidopsis thaliana OMT1]; caffeoyl-CoA O-methyltransferase (EC 2.1.1.104) [Arabidopsis thaliana At1g67980, At4g26220, CCOAOMT1]
   note: natural substrates
   ids: KEGG R03366; MetaCyc RXN-1104; SABIO-RK 14976; BRENDA BR43911
3. S-adenosyl-L-methionine + 3,5,7,3',4'-pentahydroxyflavone = S-adenosyl-L-homocysteine + 3-methoxy-5,7,3',4'-tetrahydroxyflavone
   enzyme:  (EC 2.1.1); caffeoyl-CoA O-methyltransferase (EC 2.1.1.104) [Arabidopsis thaliana At1g67980, At4g26220, CCOAOMT1]; flavonoid 3',5'-methyltransferase (EC 2.1.1.267); flavone 3'-O-methyltransferase (EC 2.1.1.42) [Arabidopsis thaliana OMT1]; caffeate O-methyltransferase (EC 2.1.1.68) [Arabidopsis thaliana OMT1]; quercetin 3-O-methyltransferase (EC 2.1.1.76); isoflavone 3'-O-methyltransferase (EC 2.1.1.B121); flavonoid 7-O-methyltransferase (EC 2.1.1.B75); flavone/flavonol 7-O-methyltransferase (EC 2.1.1.B76)
   note: quercetin 3-O-methyltransferase; natural substrates
   ids: KEGG R02157; MetaCyc QUERCETIN-3-O-METHYLTRANSFERASE-RXN,RXN-13906,RXN-8262; SABIO-RK 14148,2136; BRENDA BR43918,BS319718,BS419594
4. S-adenosyl-L-methionine + 3,5,7,8,3',4'-hexahydroxyflavone = S-adenosyl-L-homocysteine + 3,5,7,3',4'-pentahydroxy-8-methoxyflavone
   enzyme: 8-hydroxyquercetin 8-O-methyltransferase (EC 2.1.1.88)
   note: natural substrates
   ids: KEGG R04398; MetaCyc 2.1.1.88-RXN; BRENDA BR43928
5. S-adenosyl-L-methionine + myricetin = S-adenosyl-L-homocysteine + 3-O-methyl-myricetin
   enzyme: flavone 3'-O-methyltransferase (EC 2.1.1.42) [Arabidopsis thaliana OMT1]; quercetin 3-O-methyltransferase (EC 2.1.1.76);  (EC 2.1.1); tricetin 3',4',5'-O-trimethyltransferase (EC 2.1.1.169); tricin synthase (EC 2.1.1.175); flavonoid 3',5'-methyltransferase (EC 2.1.1.267)
   note: Is a subreaction of 2.1.1.149  The enzyme from |FRAME: TAX-4058| (Madagascar periwinkle) is unusual as it carries out two methylations of the same substrate. Also catalyses the methylation of dihydromyricetin.  The other reaction is  |FRAME: RXN-8452|; natural substrates
   ids: KEGG R06815; MetaCyc RXN-13912,RXN-8451; SABIO-RK 6390; BRENDA BS380273,BS415223
6. S-adenosyl-L-methionine + caffeoyl-D-glucose = S-adenosyl-L-homocysteine + feruloyl-D-glucose
   enzyme:  (EC 2.1.1); caffeoyl-CoA O-methyltransferase (EC 2.1.1.104) [Arabidopsis thaliana At1g67980, At4g26220, CCOAOMT1]
   note: natural substrates
   ids: MetaCyc RXN-15537; BRENDA BS385688
7. S-adenosyl-L-methionine + 3'-O-methylmyricetin = S-adenosyl-L-homocysteine + 3',5'-di-O-methylmyricetin
   enzyme: flavonoid 3',5'-methyltransferase (EC 2.1.1.267)
   note: Is a subreaction of 2.1.1.149  The enzyme from |FRAME: TAX-4058| (Madagascar periwinkle) is unusual as it carries out two methylations of the same substrate. Also catalyses the methylation of dihydromyricetin.  The other reaction is  |FRAME: RXN-8451|; natural substrates
   ids: KEGG R06816; MetaCyc RXN-8452; BRENDA BS424031
8. S-adenosyl-L-methionine + quercetagetin = patuletin + S-adenosyl-L-homocysteine + H+
   enzyme:  (EC 2.1.1)
   note: natural substrates
   ids: MetaCyc RXN-13900
9. S-adenosyl-L-methionine + patuletin = quercetagetin 3,6-dimethyl ether + S-adenosyl-L-homocysteine + H+
   enzyme:  (EC 2.1.1)
   note: natural substrates
   ids: MetaCyc RXN-15534
10. S-adenosyl-L-methionine + 3,3,4,5,7-pentahydroxy-8-methoxyflavone = gossypetin 3,8-dimethyl ether + S-adenosyl-L-homocysteine + H+
   enzyme:  (EC 2.1.1)
   note: natural substrates
   ids: MetaCyc RXN-15536
Gene names in square brackets are Swiss-Prot proteins with that EC number.